Reaction: diphosphate + Saturated-Fatty-Acyl-CoA + AMP = ATP + CoA + a 2,3,4-saturated fatty acid
Not balanced or not checked.
Compounds:
- diphosphate (MNXM11; chebi:33019), HO7P2, charge -3, SMILES [H]OP(=O)([O-])OP(=O)([O-])[O-]
- Saturated-Fatty-Acyl-CoA (MNXM728071; seedM:cpd28168), C25H37N7O17P3S*, charge -4, SMILES [*]CCCC(=O)SCCNC(=O)CCNC(=O)[C@H](O)C(C)(C)COP(=O)([O-])OP(=O)([O-])OC[C@H]1O[C@@H](N2C=NC3=C(N)N=CN=C32)[C@H](O)[C@@H]1OP(=O)([O-])[O-]
- AMP (MNXM728294; chebi:456215), C10H12N5O7P, charge -2, SMILES NC1=NC=NC2=C1N=CN2[C@@H]1O[C@H](COP(=O)([O-])[O-])[C@@H](O)[C@H]1O
- ATP (MNXM3; chebi:30616), C10H12N5O13P3, charge -4, SMILES NC1=NC=NC2=C1N=CN2[C@@H]1O[C@H](COP(=O)([O-])OP(=O)([O-])OP(=O)([O-])[O-])[C@@H](O)[C@H]1O
- CoA (MNXM727276; chebi:57287), C21H32N7O16P3S, charge -4, SMILES CC(C)(COP(=O)([O-])OP(=O)([O-])OC[C@H]1O[C@@H](N2C=NC3=C2N=CN=C3N)[C@H](O)[C@@H]1OP(=O)([O-])[O-])[C@@H](O)C(=O)NCCC(=O)NCCS
- a 2,3,4-saturated fatty acid (MNXM89698; chebi:71627), C4H6O2*, charge -1, SMILES [*]CCCC(=O)[O-]

The same reaction in each source database:
- ModelSEED: ATP + CoA + CPD66-39 = PPi + AMP + H+ + Saturated-Fatty-Acyl-CoA

Names: 2,3,4-saturated fatty acyl-CoA synthetase; ACYLCOASYN-RXN.c; ACYLCOASYN-RXN.x; long-chain-fatty-acid--CoA ligase
EC numbers: 6.2.1.3 (long-chain-fatty-acid--CoA ligase)
Source identifiers: ModelSEED rxn19057, ModelSEED rxn19059
MetaNetX MNXR175258
